EC 1.15.1.1: superoxide dismutase (BRENDA) (part 30 of 36)
Reaction: 2 superoxide + 2 H+ = O2 + H2O2

Oxidation stability:
- DNA binding protein-like protein, superoxide dismutase, and peroxiredoxin interact and likely form a supramolecular complex for mitigating oxidative damage; Saccharolobus solfataricus [Maaty 2009]

Organic solvents:
- Mn-SOD and Fe-SOD: not stable to organic solvents, Cu,Zn-SOD: stable to organic solvents; Homo sapiens [Bannister 1984]
- chloroform/ethanol is used during purification of Fe-SOD and for detection of Cu,Zn-SOD, acetone precipitation; Ginkgo biloba [Duke 1985]
- Acetone (Fe-SOD); Ginkgo biloba [Duke 1985]
- chloroform (Cu,Zn-SOD); Ginkgo biloba [Duke 1985]
- chloroform (Fe-SOD); Ginkgo biloba, Photobacterium damselae subsp. piscicida [Duke 1985, Barnes 1999]
- chloroform (the enzyme activity increases by about 20% in glycerol or chloroform); Sonneratia alba [Yang 2015]
- dimethyl sulfoxide (stable up to 55% v/v); Arthrospira platensis [Lumsden 1976]
- dimethyl sulfoxide (stable up to 70% v/v); Cereibacter sphaeroides [Lumsden 1976]
- DMSO (90% residual activity in DMSO); Sonneratia alba [Yang 2015]
- Ethanol (Fe-SOD, Cu,Zn-SOD); Ginkgo biloba [Duke 1985]
- Glycerol (the enzyme activity increases by about 20% in glycerol or chloroform); Sonneratia alba [Yang 2015]
- guanidine-HCl (6 M, incubation for 72 h, 67% of the initial activity is retained); Sulfolobus acidocaldarius [Schaefer 1996]
- guanidine-HCl (after 72 h incubation with 6 M guanidinium hydrochloride at 2O°C, 67% of its enzymatic activity is retaine); Sulfolobus acidocaldarius [Kardinahl 1996]
- SDS (incubation with 0.1% SDS shows no effect on the enzyme. Simultaneous treatment with low SDS concentrations and heat results in an almost quantitative conversion into a second form of the enzyme with a molecular mass of 87000 Da. It is most likely a tetramer. The specific activity of the tetrameric form is about 2.5 times higher than the activity of the dimer, suggesting that even though the protein is stable and active in a dimeric state, its physiological form may be tetrameric); Sulfolobus acidocaldarius [Kardinahl 1996]

Crystal structure:
- analysis of both solution and crystal structure of superoxide dismutase paralog lacking two Cu ligands and without enzymic activity. In solution, protein is monomeric. In crystal structure, it is well structured and organized in covalent dimers. Discussion of order/disorder transition; Bacillus subtilis [Banci 2005]
- asymmetric unit, from Cu,Zn-SOD, sitting drop technique by vapour diffusion, 25 mM citrate, 10 mM phosphate buffer, pH 6.5, 6% w/v polyethylene glycol, stabilization by 35% polyethylene glycol, X-ray analysis, modeling of three-dimensional structure; Saccharomyces cerevisiae [Frigerio 1989]
- comparison of native protein and enzyme nitrated at active site residue Y34, no significant change in conformation upon nitration; Homo sapiens [Quint 2006]
- crystal structures of unfluorinated and fluorinated enzyme are nearly superimposable. Ratio kcat/Km decreases from 0.8 per mM and s for wild-type to 0.03 per mM and s for the fluorinated mutant which is in significant part due to 3-fluorotyrosine residues distant from the active-site metal; Homo sapiens [Ren 2006]
- dialysis against 0.1 mM EDTA than against water, Mn-SOD; Saccharomyces cerevisiae [Ravindranath 1975]
- enzyme 10 mg per ml in Tris/HCl 50 mM, pH 8.2 by dialysis against ammonium sulfate 2.8 M, pH 8.2, 4°C; Homo sapiens [Matsuda 1990]
- extracellular enzyme, tetraborate crystallization of ethanolic enzyme extract, then recrystallization from buffer than from water; Bacillus subtilis, Escherichia coli, Saccharomyces cerevisiae, Bos taurus, Triticum aestivum [Munkres 1990]
- Fe-SOD, dialysis against 55% saturated ammonium sulfate solution, pH 4.5, 1 week at 2°C under reduced pressure; Pseudomonas putida [Yamakura 1976]
- from Cu,Zn-SOD, always twinned, hexagonal crystals with asymmetric units, from 2-methyl-2,4-pentanediol in potassium phosphate buffer, pH 6.5, hanging drop technique by vapour diffusion, X-ray analysis; Photobacterium leiognathi [Redford 1990]
- from recombinant Mn-SOD, asymmetric unit, hanging drop technique, room temperature, equilibration of 3-4 mg/ml enzyme in ammonium phosphate, pH 5.9, plus 10% 2-methyl-2,4-pentanediol against 32% 2-methyl-2,4-pentanediol, X-ray analysis; Homo sapiens [Wagner 1989]
- Mn-SOD, from ammonium sulfate solution, octahedral crystals; Thermus thermophilus [Sato 1978]
- MnSOD-2 and MnSOD-3, at 3 and 8 mg/ml respectively, in 10 mM Tris-HCl, pH 7.8, mixing of 0.001 ml protein and reservoir solution, the latter containing 0.1 M bicine pH 9.2 and 3.0 M ammonium sulfate for MnSOD-2, and 0.1 M bicine, pH 9.2, and 2.7 M ammonium sulfate for MnSOD-3, X-ray diffraction structure determination and analysis at 1.7-1.8 A resolution; Caenorhabditis elegans [Trinh 2008]
- mutant enzymes F66A and F66L, hanging drop vapor diffusion method, 0.005 ml of enzyme solution are mixed with 0.005 ml of precipitant solution containing 2.5 M ammonium sulfate, 100 mM imidazole, and 100 mM malic acid, pH 8.5, equilibration against 1 ml of precipitant solution, 1 week, room temperature, X-ray diffraction structure determination and analysis at 2.2 A and 2.3 A resolution, respectively; Homo sapiens [Zheng 2007]
- purified enzyme MnSOD in complex with azide, hanging-drop vapor diffusion, mixing of 0.001 ml of 21 mg/ml protein solution with 0.001 ml of reservoir solution 1.8 M potassium phosphate, pH 7.8, at room temperature for1 day, to obtain the azide complex, 0.002 ml of reservoir containing 200 mM sodium azide are added to drops of 6 day crystals, X-ray diffraction structure determination and analysis at 1.77-1.82 A resolution; Homo sapiens [Azadmanesh 2017]
- purified enzyme, hanging drop vapor diffusion method, 20°C, mixing of 0.003 ml of the concentrated protein solution with 0.003 ml of the reservoir solution containing 16.25% PEG 4000, 0.2 M ammonium sulfate, 5% w/v 2-propanole, 0.1 M HEPES, pH 7.5, X-ray diffraction structure determination and analysis at 2.5 A resolution; Sulfolobus acidocaldarius [Knapp 1999]
- purified mutant enzyme Y41F, hanging drop vapor diffusion method, 21°C, 1:1 mix of the reservoir solution containing 8% PEG 8000, 0.1 M Tris-HCl, pH 8.5, and the protein solution containing 1.45 mg/mL Y41F, 20 mM Tris-HCl, pH 7.8, and 1% glycerol, X-ray diffraction structure determination and analysis; Saccharolobus solfataricus [Gogliettino 2004]
- purified native and recombinant enzyme, hanging drop vapour diffusion method, 21°C, 2 mg/ml protein, from 8% v/v PEG 8000, 0.1 M Tris-HCl, pH 8.5, X-ray diffraction structure determination and analysis at 2.3 A resolution, molecular replacement; Saccharolobus solfataricus [Ursby 1999]
- purified recombinant apo, Mn-bound and Fe-bound enzyme, in presence of PEG, 2-3 days, X-ray diffraction structure determination and analysis at 1.56 A, 1.35 A, and 1.48 A, respectively; Aeropyrum pernix [Nakamura 2011]
- purified recombinant enzyme by hanging drop vapour diffusion method, 6.5 mg/ml protein in a solution containing 0.1 M Tris-HCl, 1.4 M sodium citrate pH 8.5, 18°C, few days, X-ray diffraction structure determination and analysis at 1.7 A resolution; Aliivibrio salmonicida [Pedersen 2009]
- purified recombinant enzyme, hanging-drop vapour-diffusion, 0.0025 ml of 10.5 mg/ml protein in 20 mM Tris-HCl, pH 8.2, are mixed with 0.0025 ml of reservoir solution containing 1.4 M sodium potassium phosphate, pH 8.2, equilibration against 0.8 ml of reservoir solution, 16°C, 4 days, method screening and optimization, X-ray diffraction structure determination and analysis at 1.9 A resolution; Thermochaetoides thermophila [Wakadkar 2010]
- purified recombinant enzyme, two different crystal forms, 15 mg/ml protein, mixing of equal volumes of 0.002 ml of protein and reservoir solution, from 1.8 M ammonium sulfate, 00.1 M NaCl, 100 mM FeCl3, 100 mM HEPES, pH 7.0, and 3% v/v isopropanol, at 20°C, mixing of equal volumes of protein and reservoir solution, 3-5 days, X-ray diffraction structure determination and analysis at 2.1 A resolution, molecular replacement; Pseudoalteromonas haloplanktis [Merlino 2008]
- purified recombinant Mn-SOD enzyme, X-ray diffraction structure determination and analysis at 2.0 A resolution; Thermochaetoides thermophila [Haikarainen 2014]
- purified recombinant SOD1, hanging drop vapour diffusion, 0.001 ml of 10 mg/ml protein in 50 mM sodium citrate, pH 5.5, 1 mM DTT, 100 mM CuSO4, and 100 mM ZnSO4, is mixed with 0.001 ml of reservoir solution containing 21-25% w/v PEG 4000, 0.1 M sodium acetate, pH 4.2-5.2, X-ray diffraction structure determination and analysis at 3.5 A, molecular replacement; Homo sapiens [Gazdag 2010]
- purified zinc-deficient mutant enzyme, 0.002 ml of solution containing 15.7 mg/ml protein in 50 mM Na/K phosphate, pH 7.7, is mixed with 0.002 ml of reservoir solution containing 2.45 M ammonium sulfate, 200 mM NaCl in 50 mM Tris, pH 7.5, room temperature, less than 1 week, X-ray diffraction structure determination and analysis at 2.0 A resolution, modelling; Homo sapiens [Roberts 2007]
- recombinant His6-tagged enzyme, hanging drop vapor diffusion method, 10 mg/ml protein in 20 mM Tris-HCl, pH 8.0, at 23°C, mixing of 0.001 ml protein solution with 0.001 ml precipitant solution containing 1.9 M ammonium sulfate in 0.2 M Tris-HCl buffer, pH 8.0, X-ray diffraction structure determination and analysis at 2.4 A resolution, modelling; Helicobacter pylori [Esposito 2008]
- recombinant human Cu,Zn-SOD expressed in yeast, hanging drop method by vapour diffusion from 50 mM phosphate, pH 7.7, resulting in 3 different crystal forms; Homo sapiens [Parge 1986]
- recombinant, His-tagged enzyme; Vigna unguiculata [Munoz 2003]
- two different monoclinic crystal forms, both with space group P21. Form 1 contains a homodimer in the asymetric unit, form II contains two homodimers per asymmetric unit. Comparison with isostructural MnSOD of Escherichia coli; Deinococcus radiodurans [Dennis 2006]
- wild-type, beta-barrel mutant H43R, dimer interface mutant A4V; Homo sapiens [DiDonato 2003]

Cloning:
- AhSOD DNA and amino acid sequence determination and analysis, sequence comparisons and phylogenetic analysis, recombinant expression of His-tagged enzyme in Escherichia coli strain BL21 (DE3); Amaranthus hypochondriacus [Montero-Moran 2015]
- atypical SOD, functional and structural intermediate between Fe-SOD and Mn-SOD, expression in Escherichia coli; Sinorhizobium meliloti [Santos 1999]
- cDNA library construction, DNA and amino acid sequence determination and analysis, sequence comparisons and phylogenetic analysis, genetic structure, the primary transcript is represented by five exons and encodes a peptide of 154 amino acids, quantitative PCR expression analysis. Screening of Of-cCu/ZnSOD 5'-flanking region reveal the presence of several important transcription factor binding sites that potentially govern the Cu/ZnSOD expression. Recombinant overexpression of MBP-tagged enzyme in Escherichia coli strain BL21(DE3); Oplegnathus fasciatus [Umasuthan 2014]
- construction of replication-deficient E1-partially E3-deleted clinical good manufacturing practice-grade adenoviruses encoding rabbit EC-SOD, free from contaminants, infusion of rabbit aorta segments, overview; Oryctolagus cuniculus [Braesen 2007]
- Cu,Zn-SOD, expression in Escherichia coli as His-tagged protein, DNA and amino acid sequence analysis; Citrus limon [Lin 2002]
- Cu,Zn-SOD, expression of wild-type and mutant in Escherichia coli; Homo sapiens [Kim 1998]
- Cu,Zn-SOD, overexpression in Escherichia coli; Homo sapiens, Anas platyrhynchos domestica [Kang 1997, Liu 2002]
- Cu,Zn-SOD, overexpression of wild-type and mutants in Spodoptera frugiperda cells Sf21 via baculovirus infection; Homo sapiens [Fujii 1995]
- Cu/Zn-SOD, DNA and amino acid sequence determination and analysis, semi-quantitative and/or real-time RT-PCR enzyme expression analysis; Haliotis discus discus [Zeinali 2015]
- cytoplasmic manganese SOD, DNA and amino acid sequence determination and analysis; Penaeus vannamei [Zeinali 2015]
- cytosolic MnSOD isozyme, DNA and amino acid sequence determination and analysis, phylogenetic analysis, sequence comparison, quantitative real-time RT-PCR expression analysis; Penaeus japonicus [Lin 2009b]
- DNA and amino acid sequence determination and analysis; Bruguiera gymnorhiza [Zeinali 2015]
- DNA and amino acid sequence determination and analysis, ala16val polymorphism genotyping, overview, stably expression of human MnSOD-A16 and MnSOD-V16 variants in mouse fibroblasts; Homo sapiens [McAtee 2010]
- DNA and amino acid sequence determination and analysis, and sewquence comaprison, genetic structure, overview; Deschampsia antarctica [Sanchez-Venegas 2009]
- DNA and amino acid sequence determination and analysis, expression in Escherichia coli strain BL21(DE3)pLys; Withania somnifera [Madanala 2011]
- DNA and amino acid sequence determination and analysis, phylogenetic analysis, quantitative real-time PCR enzyme expresion analysis, recombinant expression of His-tagged enzyme in Escherichia coli strain Rosetta-gami; Sonneratia alba [Wang 2013]
- DNA and amino acid sequence determination and analysis, phylogenetic analysis, recombinant expression of His-tagged enzyme in Escherichia coli; Curcuma aromatica [Kumar 2014]
- DNA and amino acid sequence determination and analysis, phylogenetic analysis, recombinant expression of His-tagged enzyme in Escherichia coli strain M15; Caragana jubata [Kumar 2016]
- DNA and amino acid sequence determination and analysis, phylogenetic analysis, semiquantitative PCR enzyme expression analysis; Pinctada fucata [Anju 2013]
- DNA and amino acid sequence determination and analysis, phylogenetic tree, expression of His-tagged enzyme in Escherichia coli strain BL21(DE3); Cenchrus americanus [Mahanty 2012]
- DNA and amino acid sequence determination and analysis, real-time PCR enzyme expression analysis, recombinant expression of His-tagged enzyme in Escherichia coli strain BL21(DE3); Meretrix meretrix [Gao 2012]
- DNA and amino acid sequence determination and analysis, real-time RT-PCR expression analysis, sequence comparisons, expression in Escherichia coli strain QC779; Danio rerio [Lin 2009a]
- DNA and amino acid sequence determination and analysis, sequence comparison; Thermoascus aurantiacus [Shijin 2007]
- DNA and amino acid sequence determination and analysis, sequence comparison, expression of soluble enzyme in Escherichia coli strain BL21(DE3); Thermus filiformis [Mandelli 2013]
- DNA and amino acid sequence determination and analysis, sequence comparison, His-tagged enzyme expression in Escherichia coli strains DH5alpha and M15; Cryptosporidium parvum [Kang 2008]
- DNA and amino acid sequence determination and analysis, sequence comparisons and phylogenetic analysis, recombinant expression of His-tagged enzyme in Escherichia coli strain BL21-SI; Deschampsia antarctica [Rojas-Contreras 2015]
- DNA and amino acid sequence determination and analysis, sequence comparisons and phylogenetic tree, recombinant expression of His-tagged enzyme in Escherichia coli strain BL21(DE3); Pseudoalteromonas sp. ANT506 [Wang 2016b]
- DNA and amino acid sequence determination and analysis, sequence comparisons, phylogenetic analysis, recombinant expression of His-tagged enzyme in Escherichia coli strain BL21(DE3); Geobacillus sp. EPT3 [Zhu 2014]
- DNA and amino acid sequence determination and anaylsis, expression of wild-type and mutant in Escherichia coli; Saccharolobus solfataricus [Yamano 1999a]
- DNA and amino acid sequence determnination and analysis, expression of the His-tagged enzyme in Escherichia coli strain BL21(DE3); Rhodothermus sp. [Wang 2008]
- EC-SOD, overexpression in Escherichia coli as His-tagged protein and in Tn-5B1-4 cells of Trichoplusia ni via baculovirus infection; Homo sapiens [He 2002]
- expressed in Escherichia coli. Although the recombinant protein is soluble, little activity is observed due to the lack of metal incorporation. Reconstitution of the enzyme by heat treatment with either Mn2+ or Fe2+ yields a highly active protein; Pyrobaculum calidifontis [Amo 2003]
- expressed in THP-1- cells; Mus musculus [Verreth 2007]
- expression analysis in homozygous LDL-receptor-knockout mice, heterozygous ob/+, and wild-type C57BL6 mice; Mus musculus [Verreth 2007]
- expression analysis in TCAP-1 treated or untreated cells at different pH; Mus musculus [Trubiani 2007]
- expression in Escherichi coli; Archaeoglobus fulgidus [Abreu 2001]
- expression in Escherichia coli; Methanothermobacter thermautotrophicus, Aeropyrum pernix, Pyrobaculum aerophilum, Acidilobus saccharovorans [Takao 1991, Nakamura 2011, Whittaker 2000, Slutskaya 2012, Yamano 1999b]
- expression in Escherichia coli strain BL21 (DE3); Thermus thermophilus [Liu 2011]
- expression in Escherichia coli strain BL21(DE3); Pseudoalteromonas haloplanktis [Merlino 2008]
- expression in Pichia pastoris, DNA and amino acid sequence determination and comparison; Aspergillus fumigatus [Holdom 2000]
- expression in yeast; Homo sapiens [Parge 1986]
- expression of H63C mutant in Escherichia coli; Homo sapiens [Banci 1995]
- expression of His-tagged SOD in Escherichia coli strain BL21(DE3); Streptococcus mutans [De Vendittis 2010]
- expression of His6-and thioredoxin-tagged enzyme in Escherichia coli; Jatropha curcas [Chao 2013]

References:
[Wagner 1989] Wagner, U.G.; Werber, M.M.; Beck, Y.; Hartman, J.R.; Frolow, F.; Sussman, J.L. Characterization of crystals of genetically engineered human manganese superoxide dismutase (1989), J. Mol. Biol., 206, 787-788.
[Redford 1990] Redford, S.M.; McRee, D.E.; Getzoff, E.D.; Steinman, H.M.; Tainer, J.A. Crystallographic characterization of a Cu,Zn superoxide dismutase from Photobacterium leiognathi (1990), J. Mol. Biol., 212, 449-451.
[Frigerio 1989] Frigerio, F.; Falconi, M.; Gatti, G.; Bolognesi, M.; Desideri, A.; Marmocchi, F.; Rotilio, G. Crystallographic characterization and three-dimensional model of yeast Cu,Zn superoxide dismutase (1989), Biochem. Biophys. Res. Commun., 160, 677-681.
[Bannister 1984] Bannister, J.V.; Bannister, W.H. Isolation and characterization of superoxide dismutase (1984), Methods Enzymol., 105, 88-93.
[Takao 1991] Takao, M.; Yasui, A.; Oikawa, A. Unique characteristics of superoxide dismutase of a strictly anaerobic archaebacterium Methanobacterium thermoautotrophicum (1991), J. Biol. Chem., 266, 14151-14154.
[Munkres 1990] Munkres, K.D. Purification of exocellular superoxide dismutases (1990), Methods Enzymol., 186, 249-260.
[Matsuda 1990] Matsuda, Y.; Hagashiyama, S.; Kijima, Y.; Suzuki, K.; Kawano, K.; Akiyama, M.; Kawata, S.; Tarui, S.; Deutsch, H.F.; Taniguchi, N. Human liver manganese superoxide dismutase. Purification and crystallization, subunit association and sulfhydryl reactivity (1990), Eur. J. Biochem., 194, 713-720.
[Parge 1986] Parge, H.E.; Getzoff, E.D.; Scandella, C.S.; Hallewell, R.A.; Tainer, J.A. Crystallographic characterization of recombinant human CuZn superoxide dismutase (1986), J. Biol. Chem., 261, 16215-16218.
[Ravindranath 1975] Ravindranath, S.D.; Fridovich, I. Isolation and characterization of a manganese-containing superoxide dismutase from yeast (1975), J. Biol. Chem., 250, 6107-6112.
[Duke 1985] Duke, M.V.; Salin, M.L. Purification and characterization of an iron-containing superoxide dismutase from a eucaryote, Ginkgo biloba (1985), Arch. Biochem. Biophys., 243, 305-314.
[Sato 1978] Sato, S.; Nakazawa, K. Purification and properties of superoxide dismutase from Thermus thermophilus HB8 (1978), J. Biochem., 83, 1165-1171.
[Lumsden 1976] Lumsden, J.; Cammack, R.; Hall, D.O. Purification and physicochemical properties of superoxide dismutase from two photosynthetic microorganisms (1976), Biochim. Biophys. Acta, 438, 380-392.
[Yamakura 1976] Yamakura, F. Purification, crystallization and properties of iron-containing superoxide dismutase from Pseudomonas ovalis (1976), Biochim. Biophys. Acta, 422, 280-294.
[Holdom 2000] Holdom, M.D.; Lechenne, B.; Hay, R.J.; Hamilton, A.J.; Monod, M. Production and characterization of recombinant Aspergillus fumigatus Cu,Zn superoxide dismutase and its recognition by immune human sera (2000), J. Clin. Microbiol., 38, 558-562.
[Barnes 1999] Barnes, A.C.; Balebona, M.C.; Horne, M.T.; Ellis, A.E. Superoxide dismutase and catalase in Photobacterium damselae subsp. piscicida and their roles in resistance to reactive oxygen species (1999), Microbiology, 145, 483-494.
[Fujii 1995] Fujii, J.; Myint, T.; Seo, H.G.; Kyanoki, Y.; Ikeda, Y.; Taniguchi, N. Characterization of wild-type and amyotrophic lateral sclerosis-related mutant Cu,Zn-superoxide dismutases overproduced in baculovirus-infected insect cells (1995), J. Neurochem., 64, 1456-1461.
[Kim 1998] Kim, S.M.; Eum, W.S.; Kang, J.H. Expression, purification, and characterization of a familial amyotrophic lateral sclerosis-associated D90A Cu,Zn-superoxide dismutase mutant (1998), Mol. Cells, 8, 478-482.
[Kang 1997] Kang, J.H.; Choi, B.J.; Kim, S.M. Expression and characterization of recombinant human Cu,Zn-superoxide dismutase in Escherichia coli (1997), J. Biochem. Mol. Biol., 30, 60-65.
[Liu 2002] Liu, W.; Zhu, R.H.; Li, G.P.; Wang, D.C. cDNA cloning, high-level expression, purification, and characterization of an avian Cu,Zn superoxide dismutase from Peking duck (2002), Protein Expr. Purif., 25, 379-388.
[He 2002] He, H.J.; Yuan, Q.S.; Yang, G.Z.; Wu, X.F. High-level expression of human extracellular superoxide dismutase in Escherichia coli and insect cells (2002), Protein Expr. Purif., 24, 13-17.
[Banci 1995] Banci, L.; Bertini, I.; Borsari, M.; Viezzoli, M.S.; Hallewell, R.A. Mutation of the metal-bridging proton-donor His63 residue in human copper, zinc superoxide dismutase. Biochemical and biophysical analysis of the His63-Cys mutant (1995), Eur. J. Biochem., 232, 220-225.
[Santos 1999] Santos, R.; Bocquet, S.; Puppo, A.; Touati, D. Characterization of an atypical superoxide dismutase from Sinorhizobium meliloti (1999), J. Bacteriol., 181, 4509-4516.
[Lin 2002] Lin, M.W.; Lin, M.T.; Lin, C.T. Copper/zinc-superoxide dismutase from lemon cDNA and enzyme stability (2002), J. Agric. Food Chem., 50, 7264-7270.
[Munoz 2003] Munoz, I.G.; Moran, J.F.; Becana, M.; Montoya, G. Crystallization and preliminary X-ray diffraction studies of the eukaryotic iron superoxide dismutase (FeSOD) from Vigna unguiculata (2003), Acta Crystallogr. Sect. D, 59, 1070-1072.
[Dennis 2006] Dennis, R.J.; Micossi, E.; McCarthy, J.; Moe, E.; Gordon, E.J.; Kozielski-Stuhrmann, S.; Leonard, G.A.; McSweeney, S. Structure of the manganese superoxide dismutase from Deinococcus radiodurans in two crystal forms (2006), Acta Crystallogr. Sect. F, 62, 325-329.
[Quint 2006] Quint, P.; Reutzel, R.; Mikulski, R.; McKenna, R.; Silverman, D.N. Crystal structure of nitrated human manganese superoxide dismutase: mechanism of inactivation (2006), Free Radic. Biol. Med., 40, 453-458.
[DiDonato 2003] DiDonato, M.; Craig, L.; Huff, M.E.; Thayer, M.M.; Cardoso, R.M.F.; Kassmann, C.J.; Lo, T.P.; Bruns, C.K.; Powers,E.T.; Kelly, J.W.; Getzoff, E.D; Tainer, J.A. ALS Mutants o human superoxide dismutase form fibrous aggregates via framework destabilization (2003), J. Mol. Biol., 332, 601-615.
[Ren 2006] Ren, X.; Tu, C.; Bhatt, D.; Perry, J.J.; Tainer, J.A.; Cabelli, D.E.; Silverman, D.N. Kinetic and structural characterization of human manganese superoxide dismutase containing 3-fluorotyrosines (2006), J. Mol. Struct., 790, 168-173.
[Banci 2005] Banci, L.; Bertini, I.; Calderone, V.; Cramaro, F.; Del Conte, R.; Fantoni, A.; Mangani, S.; Quattrone, A.; Viezzoli, M.S. A prokaryotic superoxide dismutase paralog lacking two Cu ligands: from largely unstructured in solution to ordered in the crystal (2005), Proc. Natl. Acad. Sci. USA, 102, 7541-7546.
[Gogliettino 2004] Gogliettino, M.A.; Tanfani, F.; Scire, A.; Ursby, T.; Adinolfi, B.S.; Cacciamani, T.; De Vendittis, E. The role of Tyr41 and His155 in the functional properties of superoxide dismutase from the archaeon Sulfolobus solfataricus (2004), Biochemistry, 43, 2199-2208.
[Schaefer 1996] Schaefer, T.; Boenisch, H.; Kardinahl, S.; Schmidt, C.; Schaefer, G. Three extremely thermostable proteins from Sulfolobuc and a reappraisal of the 'traffic rules' (1996), Biol. Chem., 377, 505-512.
[Yamano 1999a] Yamano, S.; Maruyama, T. An azide-insensitive superoxide dismutase from a hyperthermophilic archaeon, Sulfolobus solfataricus (1999), J. Biochem., 125, 186-193.
[Knapp 1999] Knapp, S.; Kardinahl, S.; Hellgren, N.; Tibbelin, G.; Schäfer, G.; Ladenstein, R. Refined crystal structure of a superoxide dismutase from the hyperthermophilic archaeon Sulfolobus acidocaldarius at 2.2 A resolution. (1999), J. Mol. Biol., 285, 689-702.
[Ursby 1999] Ursby, T.; Adinolfi, B.S.; Al-Karadaghi, S.; De Vendittis, E.; Bocchini, V. Iron superoxide dismutase from the archaeon Sulfolobus solfataricus: analysis of structure and thermostability (1999), J. Mol. Biol., 286, 189-205.
[Zheng 2007] Zheng, J.; Domsic, J.F.; Cabelli, D.; McKenna, R.; Silverman, D.N. Structural and kinetic study of differences between human and Escherichia coli manganese superoxide dismutases (2007), Biochemistry, 46, 14830-14837.
[Esposito 2008] Esposito, L.; Seydel, A.; Aiello, R.; Sorrentino, G.; Cendron, L.; Zanotti, G.; Zagari, A. The crystal structure of the superoxide dismutase from Helicobacter pylori reveals a structured C-terminal extension (2008), Biochim. Biophys. Acta, 1784, 1601-1606.
[Shijin 2007] Shijin, E.; Guo, F.; Liu, S.; Chen, J.; Wang, Y.; Li, D. Purification, characterization, and molecular cloning of a thermostable superoxide dismutase from Thermoascus aurantiacus (2007), Biosci. Biotechnol. Biochem., 71, 1090-1093.
[Verreth 2007] Verreth, W.; De Keyzer, D.; Davey, P.C.; Geeraert, B.; Mertens, A.; Herregods, M.C.; Smith, G.; Desjardins, F.; Balligand, J.L.; Holvoet, P. Rosuvastatin restores superoxide dismutase expression and inhibits accumulation of oxidized LDL in the aortic arch of obese dyslipidemic mice (2007), Br. J. Pharmacol., 151, 347-355.
[Trubiani 2007] Trubiani, G.; Al Chawaf, A.; Belsham, D.D.; Barsyte-Lovejoy, D.; Lovejoy, D.A. Teneurin carboxy (C)-terminal associated peptide-1 inhibits alkalosis-associated necrotic neuronal death by stimulating superoxide dismutase and catalase activity in immortalized mouse hypothalamic cells (2007), Brain Res., 1176, 27-36.
[Braesen 2007] Braesen, J.H.; Leppaenen, O.; Inkala, M.; Heikura, T.; Levin, M.; Ahrens, F.; Rutanen, J.; Pietsch, H.; Bergqvist, D.; Levonen, A.L.; Basu, S.; Zeller, T.; Kloeppel, G.; Laukkanen, M.O.; Ylae-Herttuala, S. Extracellular superoxide dismutase accelerates endothelial recovery and inhibits in-stent restenosis in stented atherosclerotic Watanabe heritable hyperlipidemic rabbit aorta (2007), J. Am. Coll. Cardiol., 50, 2249-2253.
[Wang 2008] Wang, X.; Yang, H.; Ruan, L.; Liu, X.; Li, F.; Xu, X. Cloning and characterization of a thermostable superoxide dismutase from the thermophilic bacterium Rhodothermus sp. XMH10 (2008), J. Ind. Microbiol. Biotechnol., 35, 133-139.
[Roberts 2007] Roberts, B.R.; Tainer, J.A.; Getzoff, E.D.; Malencik, D.A.; Anderson, S.R.; Bomben, V.C.; Meyers, K.R.; Karplus, P.A.; Beckman, J.S. Structural characterization of zinc-deficient human superoxide dismutase and implications for ALS (2007), J. Mol. Biol., 373, 877-890.
[Trinh 2008] Trinh, C.H.; Hunter, T.; Stewart, E.E.; Phillips, S.E.; Hunter, G.J. Purification, crystallization and X-ray structures of the two manganese superoxide dismutases from Caenorhabditis elegans (2008), Acta Crystallogr. Sect. F, 64, 1110-1114.
[Pedersen 2009] Pedersen, H.L.; Willassen, N.P.; Leiros, I. The first structure of a cold-adapted superoxide dismutase (SOD): biochemical and structural characterization of iron SOD from Aliivibrio salmonicida (2009), Acta Crystallogr. Sect. F, 65, 84-92.
[Sanchez-Venegas 2009] Sanchez-Venegas, J.R.; Dinamarca, J.; Moraga, A.G.; Gidekel, M. Molecular characterization of a cDNA encoding Cu/Zn superoxide dismutase from Deschampsia antarctica and its expression regulated by cold and UV stresses (2009), BMC Res. Notes, 2, 198.
[Lin 2009a] Lin, C.T.; Tseng, W.C.; Hsiao, N.W.; Chang, H.H.; Ken, C.F. Characterization, molecular modelling and developmental expression of zebrafish manganese superoxide dismutase (2009), Fish Shellfish Immunol., 27, 318-324.
[Lin 2009b] Lin, Y.C.; Lee, F.F.; Wu, C.L.; Chen, J.C. Molecular cloning and characterization of a cytosolic manganese superoxide dismutase (cytMnSOD) and mitochondrial manganese superoxide dismutase (mtMnSOD) from the kuruma shrimp Marsupenaeus japonicus (2009), Fish Shellfish Immunol., 28, 143-150.
[Kang 2008] Kang, J.M.; Cheun, H.I.; Kim, J.; Moon, S.U.; Park, S.J.; Kim, T.S.; Sohn, W.M.; Na, B.K. Identification and characterization of a mitochondrial iron-superoxide dismutase of Cryptosporidium parvum (2008), Parasitol. Res., 103, 787-795.
[Merlino 2008] Merlino, A.; Russo Krauss, I.; Castellano, I.; De Vendittis, E.; Vergara, A.; Sica, F. Crystallization and preliminary X-ray diffraction studies of a psychrophilic iron superoxide dismutase from Pseudoalteromonas haloplanktis (2008), Protein Pept. Lett., 15, 415-418.
[Wakadkar 2010] Wakadkar, S.; Zhang, L.Q.; Li, D.C.; Haikarainen, T.; Dhavala, P.; Papageorgiou, A.C. Expression, purification and crystallization of Chaetomium thermophilum Cu,Zn superoxide dismutase (2010), Acta Crystallogr. Sect. F, 66, 1089-1092.
[Gazdag 2010] Gazdag, E.M.; Cirstea, I.C.; Breitling, R.; Lukes, J.; Blankenfeldt, W.; Alexandrov, K. Purification and crystallization of human Cu/Zn superoxide dismutase recombinantly produced in the protozoan Leishmania tarentolae (2010), Acta Crystallogr. Sect. F, 66, 871-877.
[Liu 2011] Liu, J.; Yin, M.; Zhu, H.; Lu, J.; Cui, Z. Purification and characterization of a hyperthermostable Mn-superoxide dismutase from Thermus thermophilus HB27 (2011), Extremophiles, 15, 221-226.
[Nakamura 2011] Nakamura, T.; Torikai, K.; Uegaki, K.; Morita, J.; Machida, K.; Suzuki, A.; Kawata, Y. Crystal structure of the cambialistic superoxide dismutase from Aeropyrum pernix K1 - insights into the enzyme mechanism and stability (2011), FEBS J., 278, 598-609.
[De Vendittis 2010] De Vendittis, A.; Amato, M.; Mickniewicz, A.; Parlato, G.; De Angelis, A.; Castellano, I.; Rullo, R.; Riccitiello, F.; Rengo, S.; Masullo, M.; De Vendittis, E. Regulation of the properties of superoxide dismutase from the dental pathogenic microorganism Streptococcus mutans by iron- and manganese-bound co-factor (2010), Mol. Biosyst., 6, 1973-1982.
[McAtee 2010] McAtee, B.; Yager, J. Manganese superoxide dismutase: Effect of the ala16val polymorphism on protein, activity, and mRNA levels in human breast cancer cell lines and stably transfected mouse embryonic fibroblasts (2010), Mol. Cell. Biochem., 335, 107-118.
[Kardinahl 1996] Kardinahl, S.; Schmidt, C.L.; Petersen, A.; Schaefer, G. Isolation, characterization and crystallization of an iron-superoxide dismutase from the crenarchaeon Sulfolobus acidocaldarius (1996), FEMS Microbiol. Lett., 138, 65-70.
[Abreu 2001] Abreu, I.A.; Saraiva, L.M.; Soares, C.M.; Teixeira, M.; Cabelli, D.E. The mechanism of superoxide scavenging by Archaeoglobus fulgidus neelaredoxin (2001), J. Biol. Chem., 276, 38995-39001.
[Whittaker 2000] Whittaker, M.M.; Whittaker, J.W. Recombinant superoxide dismutase from a hyperthermophilic archaeon, Pyrobaculum aerophilium (2000), J. Biol. Inorg. Chem., 5, 402-408.
[Maaty 2009] Maaty, W.S.; Wiedenheft, B.; Tarlykov, P.; Schaff, N.; Heinemann, J.; Robison-Cox, J.; Valenzuela, J.; Dougherty, A.; Blum, P.; Lawrence, C.M.; Douglas, T.; Young, M.J.; Bothner, B. Something old, something new, something borrowed; how the thermoacidophilic archaeon Sulfolobus solfataricus responds to oxidative stress (2009), PLoS One, 4, e6964.
[Slutskaya 2012] Slutskaya, E.S.; Bezsudnova, E.Y.; Mardanov, A.V.; Safenkova, I.V.; Kleimenov, S.Y.; Chebotareva, N.A.; Gumerov, V.M.; Ravin, N.V.; Skryabin, K.G.; Popov, V.O. Iron-dependent superoxide dismutase from novel thermoacidophilic crenarchaeon Acidilobus saccharovorans: from gene to active enzyme (2012), Biochemistry (Moscow), 77, 1368-1376.
[Haikarainen 2014] Haikarainen, T.; Frioux, C.; Zhnag, L.Q.; Li, D.C.; Papageorgiou, A.C. Crystal structure and biochemical characterization of a manganese superoxide dismutase from Chaetomium thermophilum (2014), Biochim. Biophys. Acta, 1844, 422-429.
[Madanala 2011] Madanala, R.; Gupta, V.; Deeba, F.; Upadhyay, S.K.; Pandey, V.; Singh, P.K.; Tuli, R. A highly stable Cu/Zn superoxide dismutase from Withania somnifera plant: gene cloning, expression and characterization of the recombinant protein (2011), Biotechnol. Lett., 33, 2057-2063.
[Anju 2013] Anju, A.; Jeswin, J.; Thomas, P.C.; Paulton, M.P.; Vijayan, K.K. Molecular cloning, characterization and expression analysis of cytoplasmic Cu/Zn-superoxide dismutase (SOD) from pearl oyster Pinctada fucata (2013), Fish Shellfish Immunol., 34, 946-950.
[Mahanty 2012] Mahanty, S.; Kaul, T.; Pandey, P.; Reddy, R.A.; Mallikarjuna, G.; Reddy, C.S.; Sopory, S.K.; Reddy, M.K. Biochemical and molecular analyses of copper-zinc superoxide dismutase from a C4 plant Pennisetum glaucum reveals an adaptive role in response to oxidative stress (2012), Gene, 505, 309-317.
[Amo 2003] Amo, T.; Atomi, H.; Imanaka, T. Biochemical properties and regulated gene expression of the superoxide dismutase from the facultatively aerobic hyperthermophile Pyrobaculum calidifontis (2003), J. Bacteriol., 185, 6340-6347.
[Yamano 1999b] Yamano, S.; Sako, Y.; Nomura, N.; Maruyama, T. A cambialistic SOD in a strictly aerobic hyperthermophilic archaeon, Aeropyrum pernix (1999), J. Biochem., 126, 218-225.
[Mandelli 2013] Mandelli, F.; Franco Cairo, J.P.; Citadini, A.P.; Buechli, F.; Alvarez, T.M.; Oliveira, R.J.; Leite, V.B.; Paes Leme, A.F.; Mercadante, A.Z.; Squina, F.M. The characterization of a thermostable and cambialistic superoxide dismutase from Thermus filiformis (2013), Lett. Appl. Microbiol., 57, 40-46.
[Gao 2012] Gao, X.; He, C.; Liu, H.; Li, H.; Zhu, D.; Cai, S.; Xia, Y.; Wang, Y.; Yu, Z. Intracellular Cu/Zn superoxide dismutase (Cu/Zn-SOD) from hard clam Meretrix meretrix: its cDNA cloning, mRNA expression and enzyme activity (2012), Mol. Biol. Rep., 39, 10713-10722.
[Wang 2013] Wang, F.; Wu, Q.; Zhang, Z.; Chen, S.; Zhou, R. Cloning, expression, and characterization of iron superoxide dismutase in Sonneratia alba, a highly salt tolerant mangrove tree (2013), Protein J., 32, 259-265.
[Chao 2013] Chao, O.Y.; Gao, S.; Cai, F.; Chung, T.W.; Wang, S.H.; Chen, F. Cloning, expression, and purification of a Cu/Zn superoxide dismutase from Jatropha curcas (2013), Z. Naturforsch. C, 68, 60-69.
[Rojas-Contreras 2015] Rojas-Contreras, J.A.; de la Rosa, A.P.; De Leon-Rodriguez, A. Expression and characterization of a recombinant psychrophilic Cu/Zn superoxide dismutase from Deschampsia antarctica E. Desv. [Poaceae] (2015), Appl. Biochem. Biotechnol., 175, 3287-3296 .
[Montero-Moran 2015] Montero-Moran, G.M.; Sampedro, J.G.; Saab-Rincon, G.; Cervantes-Gonzalez, M.A.; Huerta-Ocampo, J.A.; De Leon-Rodriguez, A.; Barba de la Rosa, A.P. Biochemical and molecular characterization of a novel Cu/Zn superoxide dismutase from Amaranthus hypochondriacus L. an intrinsically disordered protein (2015), Appl. Biochem. Biotechnol., 176, 2328-2345 .
[Umasuthan 2014] Umasuthan, N.; Bathige, S.D.; Thulasitha, W.S.; Qiang, W.; Lim, B.S.; Lee, J. Characterization of rock bream (Oplegnathus fasciatus) cytosolic Cu/Zn superoxide dismutase in terms of molecular structure, genomic arrangement, stress-induced mRNA expression and antioxidant function (2014), Comp. Biochem. Physiol. B, 176, 18-33 .
[Zeinali 2015] Zeinali, F.; Homaei, A.; Kamrani, E. Sources of marine superoxide dismutases characteristics and applications (2015), Int. J. Biol. Macromol., 79, 627-637 .
[Yang 2015] Yang, E.; Yi, S.; Bai, F.; Niu, D.; Zhong, J.; Wu, Q.; Chen, S.; Zhou, R.; Wang, F. Cloning, characterization and expression pattern analysis of a cytosolic copper/zinc superoxide dismutase (SaCSD1) in a highly salt tolerant mangrove (Sonneratia alba) (2015), Int. J. Mol. Sci., 17, E4 .
[Wang 2016b] Wang, Q.F.; Wang, Y.F.; Hou, Y.H.; Shi, Y.L.; Han, H.; Miao, M.; Wu, Y.Y.; Liu, Y.P.; Yue, X.N.; Li, Y.J. Cloning, expression and biochemical characterization of recombinant superoxide dismutase from Antarctic psychrophilic bacterium Pseudoalteromonas sp. ANT506 (2016), J. Basic Microbiol., 56, 753-761 .
[Azadmanesh 2017] Azadmanesh, J.; Trickel, S.R.; Borgstahl, G.E.O. Substrate-analog binding and electrostatic surfaces of human manganese superoxide dismutase (2017), J. Struct. Biol., 199, 68-75 .
[Kumar 2014] Kumar, A.; Kaachra, A.; Bhardwaj, S.; Kumar, S. Copper, zinc superoxide dismutase of Curcuma aromatica is a kinetically stable protein (2014), Process Biochem., 49, 1288-1296 .
[Kumar 2016] Kumar, A.; Sharma, M.; Bhardwaj, P.; Vats, S.; Singh, D.; Kumar, S. Copper, zinc superoxide dismutase from Caragana jubata a thermostable enzyme that functions under a broad pH and temperature window (2016), Process Biochem., 51, 1434-1444 .
[Zhu 2014] Zhu, Y.; Wang, G.; Ni, H.; Xiao, A.; Cai, H. Cloning and characterization of a new manganese superoxide dismutase from deep-sea thermophile Geobacillus sp. EPT3 (2014), World J. Microbiol. Biotechnol., 30, 1347-1357 .